Reaction class: C1b-C1c:*-C1a:C5a+C8y-C5a+C8y
KEGG reaction class RC00631 (atom-type changes at the reaction centre, the different atoms and the matched atoms)

Substrate-product pairs
Phenylpyruvate / (3S)-2-Oxo-3-phenylbutanoate
Indolepyruvate / 3-Methylindolepyruvate
Indolepyruvate / (R)-3-(Indol-3-yl)-2-oxobutyrate

Reactions
S-Adenosyl-L-methionine + Indolepyruvate <=> S-Adenosyl-L-homocysteine + (R)-3-(Indol-3-yl)-2-oxobutyrate (R01972)
S-Adenosyl-L-methionine + Indolepyruvate <=> S-Adenosyl-L-homocysteine + 3-Methylindolepyruvate (R01973)
S-Adenosyl-L-methionine + Phenylpyruvate <=> S-Adenosyl-L-homocysteine + (3S)-2-Oxo-3-phenylbutanoate (R10431)

Pathways
Tryptophan metabolism (rn00380)
Metabolic pathways (rn01100)
